Regulon: IscR regulon
Organism: Geobacter metallireducens GS-15
Source: RegPrecise 3
Regulator type: Transcription factor
Regulation mode: activator (repressor)
Size: 5 genes in 2 operons
Method: comparative genomics reconstruction; positions are relative to the first gene's start codon
Biological process: Iron-sulfur cluster biogenesis
Effector: Iron-sulfur cluster redox state
Regulator family: Rrf2
Regulator locus tag: Gmet_0871
Regulog: IscR - Desulfuromonadales

Regulated operons:
- iscU-iscS. Site: ATACCTGACAATTTTGCTATAGTAT at -62 (score 6.4). Genes: iscU (Gmet_0991): Iron-sulfur cluster assembly scaffold protein IscU; iscS (Gmet_0992): Cysteine desulfurase (EC 2.8.1.7), IscS subfamily.
- cysE-iscR-iscS. Site: ATAGTTGACAGATTTTGTAAGGTAT at -138 (score 7.1). Genes: cysE (Gmet_0870): Serine acetyltransferase (EC 2.3.1.30); iscR (Gmet_0871): Iron-sulfur cluster regulator IscR; iscS (Gmet_0872): Cysteine desulfurase (EC 2.8.1.7), IscS subfamily.
